Biosynthesis of monoterpenes-diterpenes in Solanum habrochaites

Organism: Solanum habrochaites (NCBI taxon 62890)
Biosynthetic class: terpene
Locus: KC807998.1
Annotation: completeness unknown, quality questionable.

Compounds
- monoterpenes-diterpenes

Genes, in cluster order
- AGK82832.1: alcohol oxidase
- pseudo41607_41856. terpene synthase 21
- pseudo52579_52810. cis-prenyl transferase 2
- AGK82833.1: terpene synthase 20. predicted role: biosynthetic; domains Terpene_synth, Terpene_synth_C
- pseudo64359_64866. cis-prenyl transferase 8
- pseudo70960_82927. terpene synthase 19
- pseudo85477_86858. terpene synthase 19a
- pseudo90413_92043. cytochrome P450-2
- AGK82828.1: cis-prenyl transferase 1
- pseudo114130_116119. terpene synthase 41
- AGK82829.1: terpene synthase 45. predicted role: biosynthetic; domains Terpene_synth, Terpene_synth_C
- AGK82834.1: cis-prenyl transferase 9
- AGK82830.1: terpene synthase 18. predicted role: biosynthetic; domains Terpene_synth, Terpene_synth_C
- AGK82831.1: cytochrome P450-2. predicted role: biosynthetic, additional; domains p450

References: PMID 23757397